# TRPC4
Class: voltage-gated ion channel
Family: Transient Receptor Potential channels (TRP)
Genes: human TRPC4; mouse Trpc4; rat Trpc4

Ligands:
- Approved drug: niflumic acid (channel blocker, antagonist, non-selective; mouse; PMID 12388058)
- (-)-englerin A (activator, agonist; pEC50 7.9; human; PMID 25707820)
- La3+ (activator, non-selective; human; μM range)
- tonantzitlolone (activator, activation; pEC50 6.9; human; PMID 29859013)
- 2-APB (channel blocker, non-selective; human)
- HC-070 (channel blocker, antagonist; pIC50 7.3; human; PMID 29385160)
- La3+ (channel blocker, non-selective; human; mM range)
- M084 (channel blocker, inhibition, selective; pKi 5.0; human; PMID 30943030)
- M084 (channel blocker, inhibition; pIC50 5.3; human; PMID 25816897)
- ML204 (channel blocker, inhibition; pIC50 5.5; mouse; PMID 21795696)
- ML204 (channel blocker, non-selective; pIC50 5.5; human; PMID 21795696)
- Pico145 (channel blocker, inhibition; pIC50 9.5; human; PMID 28325835)
- SKF96365 (channel blocker, non-selective; human)
- clemizole (channel blocker; pIC50 5.2; human; PMID 25140002)